Causal activity model. Organism: Homo sapiens.

1. protein serine/threonine kinase activity, enabled by ATM [PMID 26240375]
   input: MRE11 [PMID 26240375]
   occurs in: site of double-strand break [PMID 26240375]
   part of: DNA double-strand break processing [PMID 26240375]
   directly negatively regulates (-) step 2 (C1QBP enzyme inhibitor activity) [PMID 26240375]
2. enzyme inhibitor activity, enabled by C1QBP [PMID 31353207]
   input: MRE11 [PMID 31353207]
   part of: negative regulation of double-strand break repair via homologous recombination [PMID 31353207]
   directly negatively regulates (-) step 4 (MRE11 3'-5'-DNA exonuclease activity) [PMID 31353207]; step 3 (MRE11 DNA endonuclease activity) [PMID 31353207]
3. DNA endonuclease activity, enabled by MRE11 [PMID 27814491, PMID 27889449]
   occurs in: site of double-strand break [PMID 15916964, PMID 30612738]
   part of: double-strand break repair via homologous recombination [PMID 29670289, PMID 30612738]
4. 3'-5'-DNA exonuclease activity, enabled by MRE11 [PMID 26240375, PMID 27889449]
   occurs in: site of double-strand break [PMID 15916964, PMID 30612738]
   part of: double-strand break repair via homologous recombination [PMID 29670289, PMID 30612738]

Gene products: ATM, C1QBP, MRE11

Model: MRE11 phosphorylation by ATM dissociates MRE11 from C1QBP inhibitor (Human).